Complex: FAF1-NR3C2 complex
Species: Homo sapiens
Database: CORUM
Description: FAF1 dose-dependently activates mineralocorticoid receptor (NR3C2; MR)-mediated transcription from the MMTV-Luc reporter in hippocampal HN9.10 cells. On the other hand, FAF1 was seen not to have any significant effect on MR in neuroblastoma SHY-5Y cells.
Synonyms: FAF1-MR complex
Functions: nucleus; cellular response to hormone stimulus; positive regulation of DNA-templated transcription; response to mineralocorticoid
Drugs: Using luciferase reporter gene experiments in HN9.10 cells, it was shown that the non-FDA approved drug aldosterone increases the activity of the FAF1-NR3C2 complex (PMID: 14978255). The MR antagonist spironolactone inhibits complex activity.
Cell line: in vitro
Purification: two hybrid; coimmunoprecipitation
Reference: PMID 14978255

Subunits (2):
- FAF1 (Fas associated factor 1): FAS-associated factor 1
- NR3C2 (nuclear receptor subfamily 3 group C member 2): Mineralocorticoid receptor
